Possible Homo sapiens genes, matched automatically to the figure's text: LSP1, RELB, SYK, TNF, CBLB, RHOA, CYLD, BCL3, CCL22, CCL17, MDM2, IRF1

Caption: Regulation of the C-type lectin pathway by M-glucans. DEG datasets were mapped onto the pathway using Pathview. Genes regulated by M-glucans are shown in colour, with green showing downregulation and red showing upregulation. Black solid lines represent known molecular interaction or relation (▸: activating, |: inhibiting); dotted lines represent indirect links or unknown reactions, where +p, −p, +u, and −u represent phosphorylation, dephosphorylation, ubiquitination, and deubiquitination, respectively. The symbol O represents chemical compounds, DNA, or other molecules
Paper: Deciphering the Immunostimulatory Effects of β-Glucan on a Rainbow Trout (Oncorhynchus mykiss) Macrophage-like Cell Line (RTS11) by Whole Transcriptome Analysis. Dean Porter, et al. Genes (Basel). 2023 Jun;14(6). PMC10298332, F5
Pathway figure: The C-type lectin pathway by M-glucans
